YPK2, a S/T kinase, directly phosphorylates Myo5
GO-CAM causal activity model. Organism: Saccharomyces cerevisiae S288C.
Gene products: MYO5, YPK2

Activities:
1. protein serine/threonine kinase activity, enabled by YPK2 [mutant phenotype: PMID 16478726]
   input: MYO5 [PMID 16478726]
Other statements:
- MYO5
- YPK2
- protein serine/threonine kinase activity